# Kalrn (kalirin, RhoGEF kinase)

Organism: Rattus norvegicus
Source: PhosphoSitePlus regulatory sites

Modified sites with a known effect (2):
- T77 phosphorylation: DVCKRGFtVIIDMRG | domain CRAL_TRIO_2 | function: activity, induced | process: cytoskeletal reorganization | note: regulates neuronal spines and Rac1 activation | PMID 18031682
- T1572 phosphorylation: EPIQLPKtPAKLRNN | process: cell growth, altered | note: T1590D mutation increases Trad solubility | PMID 18628310

Protein type: EC 2.7.11.1; GEF; GEF, Rac/Rho; KINASE; Kinase, protein; Protein kinase, CAMK; Protein kinase, Ser/Thr (non-receptor)
UniProt: P97924
